arabinose-5-phosphate isomerase
Rhea reaction RHEA:23104

Enzyme classification: EC 5.3.1.13, arabinose-5-phosphate isomerase
Equation: D-arabinose 5-phosphate = D-ribulose 5-phosphate
Left side:
- D-arabinose 5-phosphate [aldehydo-D-arabinose 5-phosphate(2−)]: CHEBI:57693; formula C5H9O8P, charge -2; SMILES O=C[C@@H](O)[C@H](O)[C@H](O)COP(=O)([O-])[O-]
Right side:
- D-ribulose 5-phosphate [D-ribulose 5-phosphate(2−)]: CHEBI:58121; formula C5H9O8P, charge -2; SMILES O=C(CO)[C@H](O)[C@H](O)COP(=O)([O-])[O-]
Reaction SMILES (left to right): [H]C(=O)[C@@H](O)[C@H](O)[C@H](O)COP(=O)([O-])[O-]>>O=C(CO)[C@H](O)[C@H](O)COP(=O)([O-])[O-]
Status: approved, chemically balanced.
Gene Ontology function: GO:0019146 arabinose-5-phosphate isomerase activity
Cross-references: EcoCyc DARAB5PISOM-RXN; MetaCyc DARAB5PISOM-RXN; KEGG R01530

Enzymes curated in Swiss-Prot (20 proteins, 12 organisms):
- Escherichia coli (strain K12): gutQ, Arabinose 5-phosphate isomerase GutQ (P17115; physiological direction left-to-right and right-to-left; experimental; PMID:16199563); kdsD, Arabinose 5-phosphate isomerase KdsD (P45395; physiological direction left-to-right and right-to-left; experimental; PMID:12805358, PMID:20039350)
- Escherichia coli O6:H1 (strain CFT073 / ATCC 700928 / UPEC): kdsD, Arabinose 5-phosphate isomerase KdsD (Q8FD73); kpsF, Arabinose 5-phosphate isomerase KpsF (Q8FDQ2; physiological direction left-to-right and right-to-left; experimental; PMID:16390329); gutQ, Arabinose 5-phosphate isomerase GutQ (Q8FEN7)
- Francisella tularensis subsp. tularensis (strain SCHU S4 / Schu 4): kdsD, Arabinose 5-phosphate isomerase KdsD (Q5NGP7; experimental; PMID:21236668)
- Pseudomonas aeruginosa (strain ATCC 15692 / DSM 22644 / CIP 104116 / JCM 14847 / LMG 12228 / 1C / PRS 101 / PAO1): kdsD, Arabinose 5-phosphate isomerase KdsD (Q9HVW0; experimental; PMID:21337483)
- Arabidopsis thaliana (Mouse-ear cress): SETH3, Probable arabinose 5-phosphate isomerase (Q9M1T1)
- Escherichia coli: kpsF, Arabinose 5-phosphate isomerase KpsF (P42502); kpsF, Arabinose 5-phosphate isomerase KpsF (Q47334)
- Escherichia coli O157:H7: gutQ, Arabinose 5-phosphate isomerase GutQ (Q8X4S5); kdsD, Arabinose 5-phosphate isomerase KdsD (Q8X9J0)
- Haemophilus influenzae (strain ATCC 51907 / DSM 11121 / KW20 / Rd): HI_1678, Probable arabinose 5-phosphate isomerase (P45313)
- Salmonella typhi: kdsD, Arabinose 5-phosphate isomerase KdsD (Q8Z3G6); gutQ, Arabinose 5-phosphate isomerase GutQ (Q8Z4C7)
- Salmonella typhimurium (strain LT2 / SGSC1412 / ATCC 700720): kdsD, Arabinose 5-phosphate isomerase KdsD (Q8ZLS1); gutQ, Arabinose 5-phosphate isomerase GutQ (Q8ZMJ9)
- Shigella flexneri: kdsD, Arabinose 5-phosphate isomerase KdsD (Q83JF4); gutQ, Arabinose 5-phosphate isomerase GutQ (Q83MK2)
- Yersinia pestis: kdsD, Arabinose 5-phosphate isomerase KdsD (Q8D1Q8)

Literature: PMID:16199563, PMID:20877901
